A pathway in Homo sapiens.

How the pathway is wired (the order is not curated; it follows the arrows of the diagram):
1. (Acetylcholine, Muscarine) binds Muscarinic acetylcholine receptors
2. (Epinephrine, Norepinephrine) binds Adrenergic receptors
3. Histamine binds Histamine receptors
4. Dopamine binds Dopamine receptors
5. Serotonin binds Serotonin receptors
6. DRD1 -> [Gs pathway]
7. HTR1A -> [Gi/Go pathway]
8. ADRA1A -> [Gq/G11 pathway]
9. HRH1 -> [Gq/G11 pathway]
10. CHRM1 -> [Gq/G11 pathway]
11. DRD2 -> [Gi/Go pathway]
12. HTR1B -> [Gi/Go pathway]
13. ADRA1B -> [Gq/G11 pathway]
14. HRH2 -> [Gs pathway]
15. CHRM2 -> [Gi/Go pathway]
16. DRD3 -> [Gi/Go pathway]
17. HTR1D -> [Gi/Go pathway]
18. ADRA1D -> [Gq/G11 pathway]
19. CHRM3 -> [Gq/G11 pathway]
20. DRD4 -> [Gi/Go pathway]
21. HTR1E -> [Gi/Go pathway]
22. ADRA2A -> [Gi/Go pathway]
23. ADRA2A -> [Gq/G11 pathway]
24. CHRM4 -> [Gi/Go pathway]
25. DRD5 -> [Gi/Go pathway]
26. HTR1F -> [Gi/Go pathway]
27. ADRA2B -> [Gi/Go pathway]
28. CHRM5 -> [Gq/G11 pathway]
29. HTR2A -> [Gq/G11 pathway]
30. ADRA2C -> [Gi/Go pathway]
31. HTR2B -> [Gq/G11 pathway]
32. ADRB1 -> [Gs pathway]
33. HTR2C -> [Gq/G11 pathway]
34. ADRB2 -> [Gs pathway]
35. ADRB3 -> [Gs pathway]
36. HTR5A -> [Gs pathway]
37. HTR7 -> [Gs pathway]

Members (34): HRH1, ADRA2C, HTR4, DRD3, HRH2, CHRM3, ADRA1A, DRD5, HTR5BP, DRD4, ADRB3, ADRA1B, CHRM2, HTR6, HTR1D, CHRM1, HTR1E, HTR7, CHRM4, DRD2, CHRM5, ADRA2A, HTR2A, HTR1F, DRD1, HTR5A, ADRB1, ADRA2B, HTR2C, HTR2B, HTR1A, ADRA1D, HTR1B, ADRB2

Compounds: Serotonin, Epinephrine, Norepinephrine, Acetylcholine, Muscarine, Histamine, Dopamine

Pathway name: Monoamine GPCRs
Homo sapiens pathway, WikiPathways WP58
Classified as: G protein mediated signaling pathway

G protein–coupled receptors (GPCRs) which are also known as seven-(pass)-transmembrane domain receptors, 7TM receptors, heptahelical receptors, serpentine receptor, and G protein–linked receptors (GPLR), constitute a large protein family of receptors that detect molecules outside the cell and activate internal signal transduction pathways and, ultimately, cellular responses. Coupling with G proteins, they are called seven-transmembrane receptors because they pass through the cell membrane seven times. Source: Wikipedia

Monoamine GPCRs are Rhodopsin-like GPCRs that bind to monoamine neurotransmitters. Monoamine neurotransmitters

Linked pathways: Gi/Go pathway; Gs pathway; Gq/G11 pathway